# AMOT (angiomotin)

Organism: Homo sapiens
Source: PhosphoSitePlus regulatory sites

Modified sites with a known effect (4):
- S175 phosphorylation: QGHVRSLsERLMQMS | function: protein stabilization; molecular association, regulation; ubiquitination; intracellular localization | process: cell growth, inhibited; cytoskeletal reorganization; cell motility, inhibited; transcription, inhibited; signaling pathway regulation | protein binding: ACTA1 (disrupted); ACTB (disrupted); 14-3-3 gamma (induced); YAP1 (induced); ITCH (induced); Merlin (induced) | note: S175A mutant nuclear localization, S175E cytoplasm and cell membrane localization, localization of complex | PMID 24101513; 24106267; 24225952; 28464980; 29317530
- K481 ubiquitylation: EAYENLVkSSSKREA | function: protein stabilization; ubiquitination; intracellular localization | process: cell growth, inhibited | note: plasma membrane localization, induces YAP2 ubiquitination | PMID 23564455
- K496 ubiquitylation: LEKAMRNkLEGEIRR | function: protein degradation | PMID 27462448
- T750 phosphorylation: DMEGRIKtLHAQIIE | domain Angiomotin_C | function: molecular association, regulation; intracellular localization | process: cell motility, induced | protein binding: YAP1 (disrupted) | note: induces YAP1 nuclear localization | PMID 27321186

UniProt: Q4VCS5
